Organism: Homo sapiens
Source: PhosphoSitePlus regulatory sites

Modified sites with a known effect (5):
- T80 phosphorylation: MARKMKDtDSEEEIR | function: activity, induced | process: signaling pathway regulation | note: induces CaV1.2 activity; CaM phosphorylation promotes greater SK channel inhibition through hMR1 mediated PIP2 hydrolysis. | PMID 25108821; 36273583
- S82 phosphorylation: RKMKDTDsEEEIREA | function: activity, induced; protein conformation | note: induces CaV1.2 activity | PMID 15461451; 17173306; 36273583
- Y100 phosphorylation: FDKDGNGyISAAELR | domain EF-hand_7 | function: molecular association, regulation; intracellular localization | protein binding: TRPC6 (disrupted); PIK3R1 (induced) | PMID 26858457
- S102 phosphorylation: KDGNGYIsAAELRHV | domain EF-hand_7 | function: protein conformation | PMID 26675311
- T118 phosphorylation: TNLGEKLtDEEVDEM | domain EF-hand_7 | function: protein conformation | PMID 26675311

Protein: CALM1 (calmodulin 1)
Protein type: Calcium-binding; Protein phosphatase, regulatory subunit
UniProt: P0DP23
